# Calcium release-activated calcium channel protein 1 (ORAI1, UniProt Q96D31)

Organism: Homo sapiens

## Function
Ca(2+) release-activated Ca(2+) (CRAC) channel subunit which mediates Ca(2+) influx following depletion of intracellular Ca(2+) stores and channel activation by the Ca(2+) sensor, STIM1. CRAC channels are the main pathway for Ca(2+) influx in T-cells and promote the immune response to pathogens by activating the transcription factor NFAT.

## Transport
Calcium: Extracellular Space => Cytoplasm; transporter in Cell Membrane